Pimeloyl-CoA biosynthesis in Cutibacterium acnes (strain SK137) (Propionibacterium acnes)

Class: Metabolic intermediate metabolism

Sub-pathway: pimeloyl-CoA from pimelate
Step 1 of 1: Biotin biosynthesis bifunctional protein BioWF, gene HMPREF0675_4919, UniProt D4H9Y2, EC 6.2.1.14, 2.3.1.47
  heptanedioate + ATP + CoA = 6-carboxyhexanoyl-CoA + AMP + diphosphate [RHEA:14781]
  6-carboxyhexanoyl-[ACP] + L-alanine + H(+) = (8S)-8-amino-7-oxononanoate + holo-[ACP] + CO2 [RHEA:42288]
  Cofactors: Mg(2+), pyridoxal 5'-phosphate
